Drug group: Trimetazidine
KEGG drug group DG00244

## Members
* D08642  Trimetazidine (INN)
* D01606  Trimetazidine hydrochloride (JP18)  <JP>

## Comment
* ATC code: C01EB15
